Organism: Vibrio cholerae serotype O1 (strain ATCC 39541 / Classical Ogawa 395 / O395)

Member: Vibriobactin-specific isochorismatase, gene vibB (VC0395_A0300), UniProt A5F3F4, EC 3.3.2.1
  isochorismate + H2O = (2S,3S)-2,3-dihydroxy-2,3-dihydrobenzoate + pyruvate [RHEA:11112]
  Cofactors: pantetheine 4'-phosphate
  Function: Involved in the biosynthesis of the catechol siderophore vibriobactin. Vibriobactin is a chelating compound involved in transporting iron from the bacterial environment into the cell cytoplasm (By similarity).

Pathway: vibriobactin biosynthesis (siderophore biosynthesis) in Vibrio cholerae serotype O1 (strain ATCC 39541 / Classical Ogawa 395 / O395).
